SynGO synapse annotation of GABRR1
GO-CAM causal activity model. Organism: Oryctolagus cuniculus.
Rationale: immunogold labelling of GABAC R in retinal Bipolar cell terminals. 19/01/2021 Dnyanada: Immunoreaction product is localised on the presynaptic side (represented by an asterisk). "integral component..." was chosen based on transmembrane topology as represented in G1SEE5 (G1SEE5_RABIT). A polyclonal antiserum raised against amino acid residues 16-171 of the rat r1 subunit that recognizes the subunits r1, r2, and r3 of the GABAC receptor was used. The antibody used is not paralog-specific.. Experimental description: Rabbit: Retinae of adult New Zealand white rabbits (2.5-3.5 kg) were investigated.
Gene products: GABRR1

Annotated activities:
1. activity of GABRR1 [electron microscopy, immunodetection assay: PMID 9624589]
   occurs in: presynaptic membrane (part of glutamatergic synapse (part of retina)) [PMID 9624589]